3'-UMP(2-) (Homo sapiens): relations recorded in Recon X
These relations were computed from reaction records, so a cited paper may support only one of the underlying steps.

3'-UMP(2-) is produced from 2',3'-cyclic UMP(1-) [PMID 12225906].
3'-UMP(2-) is used to produce 2',3'-cyclic UMP(1-) [PMID 12225906].